Curated chemical-gene interactions, Comparative Toxicogenomics Database
Organism: Homo sapiens

The compound results in decreased activity of protein:
- CYP1A2 (PMID 15916432)

Compound: indan (MeSH C093582)
